N-geranyl-L-glutamate + reduced [NADPH--hemoprotein reductase] + O2 = N-(8'-hydroxygeranyl)-L-glutamate + oxidized [NADPH--hemoprotein reductase] + H2O + H(+)
Rhea reaction RHEA:68160

Left side:
- N-geranyl-L-glutamate [N-geranyl-L-glutamate(1−)]: CHEBI:172365; formula C15H24NO4, charge -1; SMILES CC(C)=CCC/C(C)=C/C[NH2+][C@@H](CCC(=O)[O-])C(=O)[O-]
- reduced [NADPH--hemoprotein reductase]: GENERIC:11964; reactive part FMNH2 (CHEBI:57618)
- O2 [dioxygen]: CHEBI:15379; formula O2, charge 0; SMILES O=O
Right side:
- N-(8'-hydroxygeranyl)-L-glutamate [N-(8'-hydroxygeranyl)-L-glutamate(1−)]: CHEBI:176971; formula C15H24NO5, charge -1; SMILES C/C(=C\CC/C(C)=C/C[NH2+][C@@H](CCC(=O)[O-])C(=O)[O-])CO
- oxidized [NADPH--hemoprotein reductase]: GENERIC:11965; reactive part FMN (CHEBI:58210)
- H2O [water]: CHEBI:15377; formula H2O, charge 0; SMILES O
- H(+) [hydron]: CHEBI:15378; formula H, charge 1; SMILES [H+]
Reaction SMILES (left to right): CC(C)=CCC/C(C)=C/C[NH2+][C@@H](CCC(=O)[O-])C(=O)[O-].CC1=C(C)C=C2C(=C1)NC1=C(NC(=O)NC1=O)N2C[C@H](O)[C@H](O)[C@H](O)COP(=O)([O-])[O-].O=O>>C/C(=C\CC/C(C)=C/C[NH2+][C@@H](CCC(=O)[O-])C(=O)[O-])CO.CC1=C(C)C=C2C(=C1)/N=C1/C(=O)[N-]C(=O)N=C1N2C[C@H](O)[C@H](O)[C@H](O)COP(=O)([O-])[O-].[H]O[H].[H+]
Status: approved, chemically balanced.
Gene Ontology function: GO:0016712 oxidoreductase activity, acting on paired donors, with incorporation or reduction of molecular oxygen, reduced flavin or flavoprotein as one donor, and incorporation of one atom of oxygen
Cross-references: MetaCyc RXN-20902
Specific form of: an organic molecule + reduced [NADPH--hemoprotein reductase] + O2 = an alcohol + oxidized [NADPH--hemoprotein reductase] + H2O + H(+) (RHEA:17149)

Enzymes curated in Swiss-Prot (1 proteins, 1 organisms):
- Pseudo-nitzschia multiseries (Marine planktonic diatom) (Nitzschia pungens f. multiseries): dabD, N-geranyl-L-glutamate oxidase (A0A386KZI3; physiological direction left-to-right; experimental; PMID:30262498)

Literature: PMID:30262498
